Lama4: innate immunity interactions
Curated in InnateDB. Organism: Mus musculus.

FOXM1 interacts with Lama4 (transcriptional regulation; Lama4 dna). electrophoretic mobility supershift assay, epithelial cell, osteosarcoma cell line, PMID 15817462